Complex: HOOK2-PCM1-RAB8A complex
Species: Homo sapiens
Database: CORUM
Functions: cilium assembly; protein localization to centrosome
Cell line: embryonic kidney cell lysates
Purification: coimmunoprecipitation
Reference: PMID 21998199

Subunits (3):
- HOOK2 (hook microtubule tethering protein 2): Protein Hook homolog 2
- PCM1 (pericentriolar material 1): Pericentriolar material 1 protein
- RAB8A (RAB8A, member RAS oncogene family): Ras-related protein Rab-8A
